Target: GABPA
Organism: Homo sapiens
Identifier: Q06546
Protein name: GA-binding protein alpha chain

Regulation collected from pathway and interaction resources:
KEAP1 (Kelch-like ECH-associated protein 1) inhibits GABPA [BioGRID, SPIKE, Wang; PMID 19424503, 34918396, 19114066]
MAPK1 (Mitogen-activated protein kinase 1) activates GABPA [SPIKE; PMID 19114066]
MAPK3 (Mitogen-activated protein kinase 3) activates GABPA [SPIKE; PMID 19114066]
PPARGC1A (Peroxisome proliferator-activated receptor gamma coactivator 1-alpha) activates GABPA [SPIKE; PMID 15100410]
Signalling regulators without a cited paper, each activates GABPA: RPS6KA2 [Wang]
ATF1 (Cyclic AMP-dependent transcription factor ATF-1) induces transcription of GABPA [ARACNe-GTEx, TRRUST, DoRothEA confidence D; PMID 10585419]
CREB1 (Cyclic AMP-responsive element-binding protein 1) induces transcription of GABPA [ARACNe-GTEx, TRRUST, DoRothEA confidence D; PMID 10585419]
Transcription factors without a cited paper, each regulates transcription of GABPA: E2F4, ETS1 [PAZAR, RegNetwork, TRED, DoRothEA confidence A]
hsa-miR-146a-3p targets the mRNA of GABPA [miRTarBase; PMID 32303750]
Small molecules without a cited paper, each acts on GABPA: 31703 [CancerDrugsDB]
Binding partners, no direction known: EP300 [BioGRID, HINT, HPRD, InnateDB; PMID 17304221, 9990060, 16581781]; FHL2 [DIP, HINT; PMID 16624878, 33961781]; GABPB1 [HINT, HPRD, HuRI, IntAct, SPIKE; PMID 11884602, 11953439, 33961781, 8441384, 9016666, 9461436, 9792629, 32296183, 16713569]; GABPB2 [HINT, HuRI, IntAct; PMID 33961781, 28514442, 32296183]; HCFC1 [HPRD, Lit-BM-17, SPIKE; PMID 10675337, 17145710]; SP1 [DOMINO, HPRD, SPIKE; PMID 11237613]; SP3 [HPRD, SPIKE; PMID 11237613]

Intercellular roles and location: intracellular